Organism: Brevibacillus brevis (strain 47 / JCM 6285 / NBRC 100599)

Sub-pathway: malonyl-CoA from acetyl-CoA
Step 1 of 1: Acetyl-coenzyme A carboxylase carboxyl transferase subunit beta, gene accD (BBR47_13810), UniProt C0Z7W5, EC 2.1.3.15
  N(6)-carboxybiotinyl-L-lysyl-[protein] + acetyl-CoA = N(6)-biotinyl-L-lysyl-[protein] + malonyl-CoA [RHEA:54728]
  Cofactors: Zn(2+)
  Location: Cytoplasm
  Evidence for the pathway: by sequence model

Pathway: malonyl-CoA biosynthesis (lipid metabolism) in Brevibacillus brevis (strain 47 / JCM 6285 / NBRC 100599).
